Alphabaculovirus E3 ubiquitin-protein ligase IE2
KEGG ortholog K26452
Symbol: IE2
EC: 2.3.2.27

## Functional classification
* KEGG Orthology (KO) > Brite Hierarchies > Viral protein families > Viral proteins
* Enzymes > 2. Transferases > 2.3  Acyltransferases > 2.3.2  Aminoacyltransferases > 2.3.2.27  RING-type E3 ubiquitin transferase
* Viral proteins > dsDNA viruses > Autographa californica nuclear polyhedrosis virus

## References
* Carson DD et al. Molecular analysis of a baculovirus regulatory gene. Virology 182:279-86 (1991) PMID:2024466
* Yoo S and Guarino LA. Functional dissection of the ie2 gene product of the baculovirus Autographa californica nuclear polyhedrosis virus. Virology 202:164-72 (1994) PMID:8009830
